iECABU_c1320: Glycolysis/Gluconeogenesis
Organism: Escherichia coli ABU 83972
22 reactions and 32 genes.

reaction | equation | compartment | EC | gene rule | PMID
ENO: Enolase | D-Glycerate 2-phosphate <-> H2O + Phosphoenolpyruvate | cytosol | 4.2.1.11 | eno [ECABU_c30500] | -
PYK: Pyruvate kinase | ADP + H+ + Phosphoenolpyruvate -> ATP + Pyruvate | cytosol | 2.7.1.40 | ECABU_c21160 or ECABU_c19300 | -
PDH: Pyruvate dehydrogenase | CoA + NAD+ + Pyruvate -> Acetyl-CoA + CO2 + NADH | cytosol | 1.8.1.4, 1.2.1.51, 1.2.4.1, 2.3.1.12 | aceE [ECABU_c01250] and aceF [ECABU_c01280] and lpdA [ECABU_c01290] | -
PPS: Phosphoenolpyruvate synthase | ATP + H2O + Pyruvate -> AMP + 2 H+ + Phosphoenolpyruvate + Phosphate | cytosol | 2.7.9.2 | ppsA [ECABU_c19560] | -
G1PPpp: Glucose-1-phosphatase | D-Glucose 1-phosphate + H2O -> D-Glucose + Phosphate | periplasm | 3.1.3.10 | agp [ECABU_c10290] | -
PGM: Phosphoglycerate mutase | D-Glycerate 2-phosphate <-> 3-Phospho-D-glycerate | cytosol | 5.4.2.1, 5.4.2.11, 5.4.2.12 | yibO [ECABU_c40530] or gpmB [ECABU_c50320] or gpmA [ECABU_c07940] | -
PGK: Phosphoglycerate kinase | 3-Phospho-D-glycerate + ATP <-> 3-Phospho-D-glyceroyl phosphate + ADP | cytosol | 2.7.2.3 | pgk [ECABU_c32060] | -
GAPD: Glyceraldehyde-3-phosphate dehydrogenase | Glyceraldehyde 3-phosphate + NAD+ + Phosphate <-> 3-Phospho-D-glyceroyl phosphate + H+ + NADH | cytosol | 1.2.1.12, 1.2.1.59 | gapA [ECABU_c20380] | -
F6PA: Fructose 6-phosphate aldolase | D-Fructose 6-phosphate <-> Dihydroxyacetone + Glyceraldehyde 3-phosphate | cytosol | 4.1.2 | fsaA [ECABU_c08660] or fsaB [ECABU_c44580] | -
FBA: Fructose-bisphosphate aldolase | D-Fructose 1,6-bisphosphate <-> Dihydroxyacetone phosphate + Glyceraldehyde 3-phosphate | cytosol | 4.1.2.13 | fbaB [ECABU_c24270] or ydjI [ECABU_c20320] or fbaA [ECABU_c32050] | -
TPI: Triose-phosphate isomerase | Dihydroxyacetone phosphate <-> Glyceraldehyde 3-phosphate | cytosol | 5.3.1.1 | tpiA [ECABU_c44250] | -
FBP: Fructose-bisphosphatase | D-Fructose 1,6-bisphosphate + H2O -> D-Fructose 6-phosphate + Phosphate | cytosol | 3.1.3.11 | glpX [ECABU_c44310] or fbp [ECABU_c47980] or ECABU_c32150 | -
PFK: Phosphofructokinase | ATP + D-Fructose 6-phosphate -> ADP + D-Fructose 1,6-bisphosphate + H+ | cytosol | 2.7.1.11 | pfkA [ECABU_c44210] or pfkB [ECABU_c19790] | -
PGI: Glucose-6-phosphate isomerase | D-Glucose 6-phosphate <-> D-Fructose 6-phosphate | cytosol | 5.3.1.9 | pgi [ECABU_c45480] | -
GLBRAN2: 1,4-alpha-glucan branching enzyme (glycogen -> bglycogen) | Glycogen -> Branching glycogen | cytosol | 2.4.1.18 | glgB [ECABU_c38610] | -
GLCP2: Glycogen phosphorylase | Branching glycogen + Phosphate -> D-Glucose 1-phosphate | cytosol | 2.4.1.1 | malP [ECABU_c38380] | -
GLGC: Glucose-1-phosphate adenylyltransferase | ATP + D-Glucose 1-phosphate + H+ -> ADPglucose + Diphosphate | cytosol | 2.7.7.27 | glgC [ECABU_c38590] | -
GLCS1: Glycogen synthase (ADPGlc) | ADPglucose -> ADP + Glycogen + H+ | cytosol | 2.4.1.21 | glgA [ECABU_c38580] | -
GLCP: Glycogen phosphorylase | Glycogen + Phosphate -> D-Glucose 1-phosphate | cytosol | - | malP [ECABU_c38380] | -
GLDBRAN2: Glycogen debranching enzyme (bglycogen -> glycogen) | Branching glycogen -> Glycogen | cytosol | 2.4.1.18 | glgX [ECABU_c38600] | -
G6PP: Glucose-6-phosphate phosphatase | D-Glucose 6-phosphate + H2O -> D-Glucose + Phosphate | cytosol | 3.1.3.9, 3.1.3.58 | supH [ECABU_c08630] | -
HEX1: Hexokinase (D-glucose:ATP) | ATP + D-Glucose -> ADP + D-Glucose 6-phosphate + H+ | cytosol | 2.7.1.1, 2.7.1.2 | glk [ECABU_c27080] | -

Genes: eno, fsaA, fsaB, fbaB, ydjI, fbaA, glpX, fbp, ECABU_c32150, agp, gapA, glgB, supH, malP, glgA, glgX, glgC, glk, aceE, aceF, lpdA, pfkA, pfkB, pgi, pgk, yibO, gpmB, gpmA, ppsA, ECABU_c21160, ECABU_c19300, tpiA